A KEGG ortholog group

Reactions catalysed:
* ATP + UDP-N-acetylmuramoyl-L-alanyl-gamma-D-glutamyl-L-lysine + D-Alanyl-D-alanine <=> ADP + Orthophosphate + UDPMurNAc(oyl-L-Ala-D-gamma-Glu-L-Lys-D-Ala-D-Ala) (R04573)
* ATP + UDP-N-acetylmuramoyl-L-alanyl-gamma-D-glutamyl-meso-2,6-diaminopimelate + D-Alanyl-D-alanine <=> ADP + Orthophosphate + UDP-N-acetylmuramoyl-L-alanyl-D-glutamyl-6-carboxy-L-lysyl-D-alanyl-D-alanine (R04617)

Pathways:
* Lysine biosynthesis (map00300)
* Peptidoglycan biosynthesis (map00550)
* Metabolic pathways (map01100)
* Vancomycin resistance (map01502)

Functional classification:
* Enzymes > 6. Ligases > 6.3  Forming carbon-nitrogen bonds > 6.3.2  Acid-D-amino-acid ligases (peptide synthases) > 6.3.2.10  UDP-N-acetylmuramoyl-tripeptide---D-alanyl-D-alanine ligase

This ortholog is UDP-N-acetylmuramoyl-tripeptide--D-alanyl-D-alanine ligase.
KEGG ortholog K01929
Symbol: murF
EC: 6.3.2.10

Genes in model organisms:
* Escherichia coli K-12 MG1655: murF
* Bacillus subtilis subsp. subtilis 168: murF
* Mycobacterium tuberculosis H37Rv: murF
* Pseudomonas aeruginosa PAO1: murF
* Synechocystis sp. PCC 6803: murF

Cross-references:
* COG: COG0770
* GO: 0008766

References:
* Duncan K et al. Purification and characterization of the D-alanyl-D-alanine-adding enzyme from Escherichia coli. Biochemistry 29:2379-86 (1990) PMID:2186811
* Anderson MS et al. Kinetic mechanism of the Escherichia coli UDPMurNAc-tripeptide D-alanyl-D-alanine-adding enzyme: use of a glutathione S-transferase fusion. Biochemistry 35:16264-9 (1996) PMID:8973200
